EC 3.5.2.10: creatininase

Reaction catalysed:
- creatinine + H2O = creatine
Other names: Creatinine amidohydrolase
Class: Hydrolases (EC 3.-.-.-) > Acting on carbon-nitrogen bonds, other than peptide bonds (EC 3.5.-.-) > In cyclic amides (EC 3.5.2.-)
Rhea reactions: creatinine + H2O = creatine (RHEA:14533)
Cofactors recorded on its proteins: Zn(2+) (1), Mn(2+) (1)
Pathways recorded on its proteins:
- Amine and polyamine degradation; creatinine degradation (1)

Swiss-Prot proteins (1 in 1 organisms):
- Pseudomonas putida (Arthrobacter siderocapsulatus): crnA (P83772)
